Cysteine Proteinase Inhibitors
Rattus norvegicus, Comparative Toxicogenomics Database, MeSH D015853

Cysteine Proteinase Inhibitors results in decreased expression of mRNA:
- Apoe, Ctsb, Plppr1, Plppr4, Plppr5 (PMID 23266720)

Cysteine Proteinase Inhibitors results in increased expression of mRNA:
- Anxa7, Smpd2 (PMID 23266720)

Interactions in context:
- Cysteine Proteinase Inhibitors inhibits the reaction [Penicillins results in increased expression of APOE mRNA] (PMID 23266720)
- Cysteine Proteinase Inhibitors inhibits the reaction [Penicillins results in increased expression of APOE protein] (PMID 23266720)
- Cysteine Proteinase Inhibitors inhibits the reaction [Penicillins results in increased expression of CLU mRNA] (PMID 23266720)
- Cysteine Proteinase Inhibitors inhibits the reaction [Penicillins results in increased expression of CLU protein] (PMID 23266720)
